MNXR174441: infectious pancreatic necrosis birnavirus Vp4 peptidase

Reaction: an IPNV structural polyprotein pVP2-VP4-VP3 (MNXM19433) = an IPNV capsid protein pVP2 (MNXM19434) + an IPNV capsid assembly protein VP3 (MNXM19435) + an IPNV protease VP4 (MNXM19436)
Not balanced or not checked.
Compounds:
- an IPNV structural polyprotein pVP2-VP4-VP3 (MNXM19433; metacycM:MONOMER-12955)
- an IPNV capsid protein pVP2 (MNXM19434; metacycM:MONOMER-12956)
- an IPNV capsid assembly protein VP3 (MNXM19435; metacycM:MONOMER-12957)
- an IPNV protease VP4 (MNXM19436; metacycM:MONOMER-12958)
EC numbers: 3.4.21.115 (infectious pancreatic necrosis birnavirus Vp4 peptidase)

The same reaction in each source database:
- ModelSEED rxn18086 (infectious pancreatic necrosis birnavirus Vp4 peptidase; 3.4.21.115-RXN.c; IPNV Vp4 peptidase; IPNV Vp4 protease; NS protease; NS-associated protease; Vp4 protease; infectious pancreatic necrosis virus protease): MONOMER-12955 = MONOMER-12956 + MONOMER-12957 + MONOMER-12958
